Relations of Homo sapiens CSNK2A2 in HumanCyc, through Pathway Commons
These relations were computed from reaction records, so a cited paper may support only one of the underlying steps.

CSNK2A2 catalyses a step that follows the step catalysed by OGA [PMID 11788610].